Transfer of O-phosphoseryl-tRNA(Sec) selenium: reactions of human microbiome metabolites

Source: MiMeDB, the Microbial Metabolites Database

Reactions (main precursor => main product):
Selenophosphate => Phosphate; enzyme: O-phosphoseryl-tRNA(Sec) selenium transferase; found in 3 microbes, among them Methanocaldococcus jannaschii, Methanococcus maripaludis, Methanopyrus kandleri; source RHEA